IscR regulon
Shewanella sp ANA-3, RegPrecise 3

Biological process: Iron-sulfur cluster biogenesis
Effector: Iron-sulfur cluster redox state
Regulator family: Rrf2
Regulator locus tag: Shewana3_2281
Regulog: IscR - Shewanellaceae
Regulator type: Transcription factor
Regulation mode: repressor
Size: 11 genes in 5 operons
Method: comparative genomics reconstruction; positions are relative to the first gene's start codon

Regulated operons:
Operon erpA
  Site: ATACTTGAACAAAATAGTCAGGTAA at -64 (score 5.8)
  erpA (Shewana3_3067): ErpA, essential respiratory protein A / probable iron binding protein from the HesB_IscA_SufA family
Operon dnrN
  Site: ATGCCCGACTAATTTAGTCAGGATT at -90 (score 5.2)
  dnrN (Shewana3_0397): Nitric oxide-dependent regulator DnrN or NorA
Operon nfuA
  Site: AATTCTTACTAAAACACTCAGGTAT at -46 (score 5)
  nfuA (Shewana3_4003): NfuA Fe-S protein maturation
Operon ygbA
  Site: TTATCCGAGTGACAGACTAAGGTAT at -29 (score 4.4)
  ygbA (Shewana3_3845): hypothetical protein involved in nitrosative stress
Operon iscR-iscS-iscU-iscA-hscB-hscA-fdx
  Sites: ATACCTGAGTGTTTTACTAGGTTTT at -90 (score 5.4); ATACTTGACTGAAATACTCGGGTAT at -65 (score 6.3)
  iscR (Shewana3_2281): Iron-sulfur cluster regulator IscR
  iscS (Shewana3_2280): Cysteine desulfurase (EC 2.8.1.7), IscS subfamily
  iscU (Shewana3_2279): Iron-sulfur cluster assembly scaffold protein IscU
  iscA (Shewana3_2278): Iron binding protein IscA for iron-sulfur cluster assembly
  hscB (Shewana3_2277): Chaperone protein HscB
  hscA (Shewana3_2276): Chaperone protein HscA
  fdx (Shewana3_2275): ferredoxin, 2Fe-2S type, ISC system
